NOTCH3 (Homo sapiens): relations recorded in Comparative Toxicogenomics Database
Gene-to-gene relations here were derived automatically, often by joining two papers through a shared chemical. They need not mean that one gene acts on the other.

NOTCH3 has its expression controlled by NAT10 [PMID 35877022]; TGFB1 [PMID 30165855].
NOTCH3 is affected by 1,3-benzothiazole-2-thiol [PMID 20713136]; 17beta-estradiol [PMID 30165855]; 2,2',4,4'-Tetrabromodiphenyl ether [PMID 19095052]; 8-Br-cAMP [PMID 20147733]; Aflatoxin B2 alpha [PMID 30157460]; Delta(9)-tetrahydrocannabinol [PMID 29691375]; Dodecyl gallate [PMID 20713136]; N(alpha)-methyl-L-tryptophan [PMID 31054353]; Salinomycin [PMID 19682730]; Selenium [PMID 19244175]; acrylamide [PMID 32763439]; aflatoxin B1 [PMID 30157460]; antimycin A [PMID 33512557]; aristolochic acid A [PMID 33212167]; azoxystrobin [PMID 33512557]; benzo[a]pyrene [PMID 27901495]; benzo[e]pyrene [PMID 30157460]; bisphenol A [PMID 31601247]; butanal [PMID 26079696]; cadmium atom [PMID 36602393]; chloromethylisothiazolinone [PMID 20713136]; cinnamaldehyde [PMID 20713136]; cisplatin [PMID 27392435]; coumarin [PMID 35688186]; coumestrol [PMID 19167446].
NOTCH3 is affected by deguelin [PMID 33512557]; diallyl trisulfide [PMID 34995734]; dieldrin [PMID 31068361]; dimethyl sulfoxide [PMID 20713136]; dioxygen [PMID 26516004]; enzalutamide [PMID 30940724]; ethanol [PMID 20713136, 30319688]; fenpyroximate [PMID 33512557]; fulvestrant [PMID 31601247]; ionomycin [PMID 15477007]; iron dichloride [PMID 35984750]; methapyrilene [PMID 30157460]; phorbol 13-acetate 12-myristate [PMID 15477007]; picene [PMID 32251684]; picoxystrobin [PMID 33512557]; pyrimidifen [PMID 33512557]; pyrrolidine dithiocarbamate [PMID 15477007]; raloxifene hydrochloride [PMID 14699072]; rotenone [PMID 33512557]; silicon dioxide [PMID 23806026, 34973136]; silver molecular entity [PMID 29703973]; sulforaphane [PMID 31838189]; tebufenpyrad [PMID 33512557]; temozolomide [PMID 31758290]; tetracycline [PMID 28882639].
NOTCH3 is affected by tris(2-butoxyethyl) phosphate [PMID 29024780]; zoledronic acid [PMID 24714768].